EC 2.3.3.16: citrate synthase (unknown stereospecificity) (BRENDA) (part 3 of 5)
Reaction: acetyl-CoA + H2O + oxaloacetate = citrate + CoA

Koyama, H.; Kawamura, A.; Kihara, T.; Hara, T.; Takita, E.; Shibata, D. Overexpression of mitochondrial citrate synthase in Arabidopsis thaliana improved growth on a phosphorus-limited soil (2000), Plant Cell Physiol., 41, 1030-1037.
Organisms: Arabidopsis thaliana, Arabidopsis thaliana WS, Daucus carota
Protein: CS (O80433) [Daucus carota]
Natural substrates and products: acetyl-CoA + oxaloacetate + H2O -> citrate + CoA [Arabidopsis thaliana, Daucus carota, Arabidopsis thaliana WS]
Specific activity: 0.00023-0.00028 µmol/min/mg (wild-type) [Arabidopsis thaliana]; 0.00078 µmol/min/mg (recombinant in transgenic Arabidopsis thaliana plants) [Daucus carota]; 0.23-0.28 µmol/min/mg [Arabidopsis thaliana]; 0.78 µmol/min/mg (transgenic Arabidopsis thaliana plants overexpressing the Daucus carota citrate synthase) [Daucus carota]
Localisation: mitochondrion [Daucus carota]
Source tissue: root (wild-type and transgenis plants, the latter expressing the Daucus carota enzyme) [Arabidopsis thaliana]
Variants: construction of transgenic Arabidopsis thaliana plants ectopically overexpressing the Daucus carota citrate synthase gene via transformation with Agrobacterium tumefaciens, transgenic plants process the enzyme to its mature form, targeting into mitochondria, increased growth and phosphate accumulation [Daucus carota]; construction of transgenic Arabidopsis thaliana plants via Agrobacterium infection, functional expression and targeting to the mitochondria [Daucus carota]
Cloning: ectopic overexpression in Arabidopsis thaliana strain WS via infection with Agrobacterium tumefaciens, DNA sequence determination [Daucus carota]
Application: agriculture [Daucus carota]; agriculture (overexpression of Daucus carota enzyme in Arabidopsis thaliana plant mitochondria improves the ability of the plants to grow in phosphorus limited soil due to enhanced citrate excretion from the roots) [Arabidopsis thaliana, Daucus carota]
Names used: CS [Arabidopsis thaliana, Daucus carota]

Kurz, L.C.; Drysdale, G.; Riley, M.; Tomar, M.A.; Chen, J.; Russell, R.J.M.; Danson, M.J. Kinetics and mechanism of the citrate synthase from the thermophilic archaeon Thermoplasma acidophilum (2000), Biochemistry, 39, 2283-2296.
Organisms: Sus scrofa, Thermoplasma acidophilum
Protein: crystalline [Sus scrofa]
Reaction and mechanism: acetyl-CoA + H2O + oxaloacetate = citrate + CoA (active site) [Sus scrofa, Thermoplasma acidophilum]
Substrates and products: acetyl-CoA + oxaloacetate + H2O <=> citrate + CoA (condensation step nearly irreversible, reversibility is increased at 70°C) [Thermoplasma acidophilum]; acetyl-CoA + oxaloacetate + H2O <=> citrate + CoA (condensation step is reversible) [Sus scrofa]
kcat: kcat is stable over pH-range 6.0-8.0 [Thermoplasma acidophilum]; kinetics [Sus scrofa, Thermoplasma acidophilum]; kcat with citrate and CoA [Sus scrofa, Thermoplasma acidophilum]; 9.17 s-1 for acetyl-CoA (recombinant wild-type, pH 8.0) [Thermoplasma acidophilum]; 9.17 s-1 for citrate (recombinant enzyme, pH 8.0) [Thermoplasma acidophilum]; 117 s-1 for citrate [Sus scrofa]; 167 s-1 for acetyl-CoA (pH 7.5) [Sus scrofa]
Source tissue: heart [Sus scrofa]
Molecular weight: free enzyme forms various binary and ternary complexes with substrates [Thermoplasma acidophilum]
pH optimum: pI: 8.9 [Thermoplasma acidophilum]
Temperature optimum: 37 °C [Sus scrofa]; 70 °C [Thermoplasma acidophilum]
Cloning: expression in Escherichia coli [Thermoplasma acidophilum]
Purification: recombinant from E. coli [Thermoplasma acidophilum]
Names used: CS [Sus scrofa, Thermoplasma acidophilum]

Gerike, U.; Danson, M.J.; Hough, D.W. Cold-active citrate synthase: mutagenesis of active-site residues (2001), Protein Eng., 14, 655-661.
Organisms: Arthrobacter sp., Arthrobacter sp. DS2-3R, Pyrococcus furiosus
Substrates and products: acetyl-CoA + oxaloacetate + H2O -> citrate + CoA [Pyrococcus furiosus, Arthrobacter sp., Arthrobacter sp. DS2-3R]; propionyl-CoA + oxaloacetate + H2O -> 2-methylcitrate + CoA [Arthrobacter sp., Arthrobacter sp. DS2-3R]
KM: Km values for acetyl-CoA and oxaloacetate of mutants with a loop introduced into the active site [Arthrobacter sp.]; 0.002 mM for oxaloacetate (mutant A361R) [Arthrobacter sp.]; 0.004 mM for propionyl-CoA (mutant A361R) [Arthrobacter sp.]; 0.006 mM for oxaloacetate (mutant A361R/A10E) [Arthrobacter sp.]; 0.007 mM for oxaloacetate (wild-type) [Arthrobacter sp.]; 0.008 mM for oxaloacetate (mutant A10E) [Arthrobacter sp.]; 0.008 mM for propionyl-CoA (mutant loop/K313L/A361R) [Arthrobacter sp.]; 0.015 mM for oxaloacetate [Pyrococcus furiosus]; 0.015 mM for oxaloacetate (mutant A361R) [Arthrobacter sp.]; 0.016 mM for propionyl-CoA (wild-type) [Arthrobacter sp.]; 0.02 mM for oxaloacetate (mutant mutant loop/K313L/A361R) [Arthrobacter sp.]; 0.037 mM for acetyl-CoA (mutant A361R/A10E) [Arthrobacter sp.]; 0.038 mM for acetyl-CoA (mutant A361R) [Arthrobacter sp.]; 0.2 mM for acetyl-CoA (wild-type) [Arthrobacter sp.]; 1.24 mM for acetyl-CoA (mutant A10E) [Arthrobacter sp.]
kcat: values for acetyl-CoA and oxaloacetate of mutants with a loop introduced into the active site [Arthrobacter sp.]; 4 s-1 for propionyl-CoA (mutant loop/K313L/A361R) [Arthrobacter sp.]; 6 s-1 for propionyl-CoA (mutant A361R) [Arthrobacter sp.]; 7 s-1 for acetyl-CoA (mutant A10E) [Arthrobacter sp.]; 8 s-1 for propionyl-CoA (wild-type) [Arthrobacter sp.]; 13 s-1 for acetyl-CoA (mutant A361R/A10E) [Arthrobacter sp.]; 15 s-1 for acetyl-CoA (mutant A361R) [Arthrobacter sp.]; 18 s-1 for acetyl-CoA (wild-type) [Arthrobacter sp.]
Variants: A10E (site-directed mutagenesis, reduced kcat, increased Km for acetyl-CoA) [Arthrobacter sp.]; A361R (site-directed mutagenesis, slightly reduced kcat , reduced Km for acetyl-CoA and increased Km for oxaloacetate, enhanced activity with propionyl-CoA) [Arthrobacter sp.]; A361R/A10E (site-directed mutagenesis, reduced kcat, reduced Km for acetyl-CoA) [Arthrobacter sp.]; K313L (site-directed mutagenesis) [Arthrobacter sp.]; K313L/A361R (site-directed mutagenesis) [Arthrobacter sp.]; K313L/A361R/A10E (site-directed mutagenesis) [Arthrobacter sp.]; introduction of a loop into the active site of wild-type, mutant K313L, K313L/A361R/A10E , and mutant K313L/A361R, the latter showing increased thermostability and decreased temperature optimum for catalytic activity, Km and activities [Arthrobacter sp.]
pH optimum: 8 (enzyme assay at) [Pyrococcus furiosus, Arthrobacter sp.]
Thermal stability: thermal stability of mutants [Arthrobacter sp.]
Cloning: cloning and expression of wild-type and mutants in Escherichia coli [Arthrobacter sp.]

Nguyen, N.T.; Maurus, R.; Stokell, D.J.; Ayed, A.; Duckworth, H.W.; Brayer, G.D. Comparative analysis of folding and substrate binding sites between regulated hexameric type II citrate synthases and unregulated dimeric type I enzymes (2001), Biochemistry, 40, 13177-13187.
Organisms: Escherichia coli
Protein: gltA (P0ABH7) (isozyme CS II)
Reaction and mechanism: acetyl-CoA + H2O + oxaloacetate = citrate + CoA (mechanism); acetyl-CoA + H2O + oxaloacetate = citrate + CoA (active site)
Substrates and products: acetyl-CoA + oxaloacetate + H2O -> citrate + CoA
Inhibitors (-): allosteric inhibition mechanism, structure relationship; NADH (allosteric; CS II, strong and specific allosteric inhibition)
Subunits: subunit organization and crystal structure, amino acid residues involved in subunit interaction
Molecular weight: amino acid sequence alignment
Crystal structure: hanging drop vapour diffusion method, from 2-2.3 M ammonium sulfate, 2% v/v polyethylene glycol 400, 0.1 M HEPS, pH 6.0, X-ray diffraction analysis, structure determination and modeling: 3 identical dimer units arranged about a central 3-fold axis

Ruprich-Robert, G.; Zickler, D.; Berteaux-Lecellier, V.; Velot, C.; Picard, M. Lack of mitochondrial citrate synthase discloses a new meiotic checkpoint in a strict aerobe (2002), EMBO J., 21, 6440-6451.
Organisms: Podospora anserina, Saccharomyces cerevisiae
Protein: cit1 (Q9HFI1) (cit1 (Q9HFI1): filamentous fungus; cit1 (Q9HFI1): recessive gene cit1, mitochondrial isozyme) [Podospora anserina]; wild-type strains and citrate synthase deficient strain; peroxisomal isozyme CS II and mitochondrial isozyme CS I [Saccharomyces cerevisiae]
Substrates and products: acetyl-CoA + oxaloacetate + H2O -> citrate + CoA [Saccharomyces cerevisiae, Podospora anserina]
Localisation: mitochondrion (mitochondrial isozyme) [Saccharomyces cerevisiae, Podospora anserina]; peroxisome (peroxisomal isozyme) [Saccharomyces cerevisiae]
Variants: H309G (site-directed mutagenesis, mutant allelic strain, altered developmental phenotype) [Podospora anserina]; deletion mutants, altered developmental phenotypes, complete deletion reveals that the enzyme is more important for completion of meiosis than for catalytic activity [Podospora anserina]
Cloning: cloning and sequencing [Podospora anserina]

Karlsson, E.N.; Abou-Hachem, M.; Holst, O.; Danson, M.J.; Hough, D.W. Rhodothermus marinus: a thermophilic bacterium producing dimeric and hexameric citrate synthase isoenzymes (2002), Extremophiles, 6, 51-56.
Organisms: Rhodothermus marinus
Protein: 2 enzyme forms; strain DSM 4252
Substrates and products: acetyl-CoA + oxaloacetate + H2O -> citrate + CoA; propionyl-CoA + oxaloacetate + H2O -> 2-methylcitrate + CoA (only the dimeric enzyme form, no activity with the hexameric enzyme form)
KM: 0.002 mM for oxaloacetate (dimeric enzyme form with propionyl-CoA); 0.003 mM for propionyl-CoA (dimeric enzyme form); 0.003 mM for oxaloacetate (dimeric enzyme form with acetyl-CoA); 0.006 mM for oxaloacetate (hexameric enzyme form); 0.007 mM for acetyl-CoA (dimeric enzyme form); 0.012 mM for acetyl-CoA (dimeric enzyme form)
kcat: 12 s-1 for propionyl-CoA (dimeric enzyme form); 21 s-1 for acetyl-CoA (hexameric enzyme form); 22 s-1 for acetyl-CoA (dimeric enzyme form)
Specific activity: 28 µmol/min/mg (purified dimeric and hexameric enzyme form); 60 µmol/min/mg (dimeric and hexameric enzyme)
Subunits: dimer (2 * 42000, dimeric enzyme form, SDS-PAGE); hexamer (6 * 45000, hexameric enzyme form)
Molecular weight: N-terminal protein sequence; 42000 Da (2 * 42000, dimeric enzyme form, SDS-PAGE); 45000 Da (6 * 45000, hexameric enzyme form); 100000 Da (gel filtration); 100000 Da (dimeric enzyme form); 280000 Da (gel filtration); 280000 Da (hexameric enzyme form)
Temperature optimum: 55 °C (enzyme assay at); 85 °C (dimeric and hexameric enzyme forms)
Temperature range: 40-90 °C
Thermal stability: 90 °C (hexameric enzyme form, half-life: 18 min, dimeric enzyme form, half-life: 12 min)
Purification: 2 enzyme forms

Nordberg Karlsson, E.; Crennell, S.J.; Higgins, C.; Nawaz, S.; Yeoh, L.; Hough, D.W.; Danson, M.J. Citrate synthase from Thermus aquaticus: a thermostable bacterial enzyme with a five-membered inter-subunit ionic network (2003), Extremophiles, 7, 9-16.
Organisms: Thermus aquaticus
Protein: recombinant enzyme
Substrates and products: acetyl-CoA + oxaloacetate + H2O -> citrate + CoA
Subunits: inter-subunit ionic network, molecular modeling
Temperature optimum: 75 °C (recombinant enzyme); 80 °C
Thermal stability: 101 °C (recombinant enzyme, stable)

Brock, M.; Fischer, R.; Linder, D.; Buckel, W. Methylcitrate synthase from Aspergillus nidulans: implications for propionate as an antifungal agent (2000), Mol. Microbiol., 35, 961-973.
Organisms: Aspergillus nidulans
Protein: mcsA (Q9TEM3) (methylcitrate synthase, also exhibiting citrate synthase activity)
Substrates and products: acetyl-CoA + oxaloacetate + H2O -> citrate + CoA; propionyl-CoA + oxaloacetate + H2O -> 2-methylcitrate + CoA (methylcitrase synthase, also exhibiting citrate synthase activity)
KM: 0.0017 mM for propionyl-CoA (methylcitrate synthase exhibiting also citrate synthase activity); 0.0025 mM for acetyl-CoA (methylcitrate synthase exhibiting also citrate synthase activity); 0.63 mM for oxaloacetate (with propionyl-CoA, methylcitrate synthase exhibiting also citrate synthase activity)
Specific activity: 41.5 µmol/min/mg (citrate synthase activity of a purified methylcitrate synthase)
Molecular weight: amino acid sequence
Cloning: cloning and expression in Aspergillus nidulans, DNA sequence

Iannetta, P.P.; Escobar, N.M.; Ross, H.A.; Souleyre, E.J.; Hancock, R.D.; Witte, C.P.; Davies, H.V. Identification, cloning and expression analysis of strawberry (Fragaria x ananassa) mitochondrial citrate synthase and mitochondrial malate dehydrogenase (2004), Physiol. Plant., 121, 15-26.
Organisms: Fragaria x ananassa
Protein: MCSI (P83372)
Localisation: mitochondrion
Source tissue: fruit (activity increases dramatically as fruit ripens)
Names used: EC 4.1.3.7 (formerly); MCS; mitochondrial citrate synthase

Bond, D.R.; Mester, T.; Nesbo, C.L.; Izquierdo-Lopez, A.V.; Collart, F.L.; Lovley, D.R. Characterization of citrate synthase from Geobacter sulfurreducens and evidence for a family of citrate synthases similar to those of eukaryotes throughout the Geobacteraceae (2005), Appl. Environ. Microbiol., 71, 3858-3865.
Organisms: Geobacter sulfurreducens
Protein: gltA (Q6JGI2)
Substrates and products: acetyl-CoA + oxaloacetate + H2O -> citrate + CoA; the enzyme does not have any methylcitrate synthase activity
Inhibitors (-): ATP; no inhibition by NADH or 2-oxaloacetate
Ki: 1.9 mM for ATP (30°C, pH 8, versus acetyl-CoA)
KM: 0.0043 mM for oxaloacetate (30°C, pH 8, native enzyme); 0.0081 mM for oxaloacetate (30°C, pH 8, recombinant enzyme); 0.0123 mM for acetyl-CoA (30°C, pH 8, recombinant enzyme); 0.0141 mM for acetyl-CoA (30°C, pH 8, native enzyme)
kcat: 8.3 s-1 for acetyl-CoA (30°C, pH 8, native enzyme); 8.3 s-1 for oxaloacetate (30°C, pH 8, native enzyme); 8.8 s-1 for acetyl-CoA (30°C, pH 8, recombinant enzyme); 8.8 s-1 for oxaloacetate (30°C, pH 8, recombinant enzyme)
Subunits: dimer
pH optimum: 8
pH range: 6-10 (about 30% of maximal activity at pH 6 and at pH 10)
pI: 6.46 (calculation from nucleotide sequence)
Cloning: expression in Escherichia coli

Sadka, A.; Dahan, E.; Or, E.; Roose, M.L.; Marsh, K.B.; Cohen, L. Comparative analysis of mitochondrial citrate synthase gene structure, transcript level and enzymatic activity in acidless and acid-containing citrus varieties (2001), Aust. J. Plant Physiol., 28, 383-390.
Organisms: Citrus limettioides, Citrus limon, Citrus sinensis
Natural substrates and products: differences in acid accumulation between acidless and acid-containing fruits may not be attributed to changes in the ativity of citrate synthase [Citrus sinensis, Citrus limon, Citrus limettioides]
Source tissue: fruit [Citrus sinensis, Citrus limon, Citrus limettioides]

Bell, G.S.; Russell, R.J.; Connaris, H.; Hough, D.W.; Danson, M.J.; Taylor, G.L. Stepwise adaptations of citrate synthase to survival at life's extremes. From psychrophile to hyperthermophile (2002), Eur. J. Biochem., 269, 6250-6260.
Organisms: Saccharolobus solfataricus, Saccharolobus solfataricus P2
Protein: gltA (P80148) [Saccharolobus solfataricus, Saccharolobus solfataricus P2]
Substrates and products: the activity with propanoyl-CoA is not tested [Saccharolobus solfataricus, Saccharolobus solfataricus P2]
Crystal structure: hanging-drop vapour diffusion method, 2.7 A resolution [Saccharolobus solfataricus]

Stokell, D.J.; Donald, L.J.; Maurus, R.; Nguyen, N.T.; Sadler, G.; Choudhary, K.; Hultin, P.G.; Brayer, G.D.; Duckworth, H.W. Probing the roles of key residues in the unique regulatory NADH binding site of type II citrate synthase of Escherichia coli (2003), J. Biol. Chem., 278, 35435-35443.
Organisms: Escherichia coli
Substrates and products: acetyl-CoA + oxaloacetate + H2O -> citrate + CoA
Inhibitors (-): NADH (inhibition of wild-type enzyme. Inhibition is extremenly weak in mutant enzymes Y145A, R163L, and K167A); oxaloacetate
Ki: 0.0017 mM for NADH (mutant enzyme R109L); 0.0028 mM for NADH (wild-type enzyme); 0.003 mM for oxaloacetate (mutant enzyme H110A, in presence of 0.1 M KCl); 0.004 mM for oxaloacetate (mutant enzyme T204A, in presence of 0.1 M KCl); 0.005 mM for oxaloacetate (mutant enzyme R163L, in presence of 0.1 M KCl); 0.007 mM for oxaloacetate (mutant enzyme R109L, in presence of 0.1 M KCl); 0.01 mM for oxaloacetate (mutant enzyme Q182A, in presence of 0.1 M KCl); 0.017 mM for oxaloacetate (mutant enzyme N189A, in presence of 0.1 M KCl); 0.018 mM for NADH (mutant enzyme Q182A); 0.018 mM for oxaloacetate (mutant enzyme T111A, in presence of 0.1 M KCl); 0.026 mM for oxaloacetate (wild-type enzyme, in presence of 0.1 M KCl); 0.037 mM for oxaloacetate (mutant enzyme K167A, in presence of 0.1 M KCl); 0.051 mM for oxaloacetate (mutant enzyme Y145A, in presence of 0.1 M KCl); 0.08 mM for NADH (mutant enzyme T111A); 0.121 mM for NADH (mutant enzyme H110A); 0.165 mM for NADH (mutant enzyme T204A); 0.242 mM for NADH (mutant enzyme N189A); 0.4 mM for NADH (mutant enzyme R163L); 0.63 mM for NADH (mutant enzyme K167A); 0.79 mM for NADH (mutant enzyme Y145A)
KM: 0.003 mM for oxaloacetate (mutant enzyme H110A, in presence of 0.1 M KCl); 0.004 mM for oxaloacetate (mutant enzyme T204A, in presence of 0.1 M KCl); 0.005 mM for oxaloacetate (mutant enzyme R163L, in presence of 0.1 M KCl); 0.007 mM for oxaloacetate (mutant enzyme R109L, in presence of 0.1 M KCl); 0.01 mM for oxaloacetate (mutant enzyme Q182A, in presence of 0.1 M KCl); 0.017 mM for oxaloacetate (mutant enzyme N189A, in presence of 0.1 M KCl); 0.018 mM for oxaloacetate (mutant enzyme T111A, in presence of 0.1 M KCl); 0.026 mM for oxaloacetate (wild-type enzyme, in presence of 0.1 M KCl); 0.037 mM for oxaloacetate (mutant enzyme K167A, in presence of 0.1 M KCl); 0.049 mM for acetyl-CoA (mutant enzyme H110A, in presence of 0.1 M KCl); 0.051 mM for oxaloacetate (mutant enzyme Y145A, in presence of 0.1 M KCl); 0.056 mM for acetyl-CoA (mutant enzyme Q182A, in presence of 0.1 M KCl); 0.069 mM for acetyl-CoA (mutant enzyme N189A, in presence of 0.1 M KCl); 0.069 mM for acetyl-CoA (mutant enzyme R109L, in presence of 0.1 M KCl); 0.079 mM for acetyl-CoA (mutant enzyme T111A, in presence of 0.1 M KCl); 0.08 mM for acetyl-CoA (mutant enzyme R163L, in presence of 0.1 M KCl); 0.12 mM for acetyl-CoA (wild-type enzyme, in presence of 0.1 M KCl); 0.21 mM for acetyl-CoA (mutant enzyme T204A, in presence of 0.1 M KCl); 0.22 mM for acetyl-CoA (mutant enzyme K167A, in presence of 0.1 M KCl); 0.23 mM for acetyl-CoA (mutant enzyme Y145A, in presence of 0.1 M KCl)
kcat: 3-6 s-1 for acetyl-CoA (mutant enzyme Y145A, in presence of 0.1 M KCl); 3-6 s-1 for oxaloacetate (mutant enzyme Y145A, in presence of 0.1 M KCl); 54 s-1 for acetyl-CoA (mutant enzyme T111A, in presence of 0.1 M KCl); 54 s-1 for oxaloacetate (mutant enzyme T111A, in presence of 0.1 M KCl); 67 s-1 for acetyl-CoA (mutant enzyme H110A, in presence of 0.1 M KCl); 67 s-1 for oxaloacetate (mutant enzyme H110A, in presence of 0.1 M KCl); 81 s-1 for acetyl-CoA (wild-type enzyme, in presence of 0.1 M KCl); 81 s-1 for oxaloacetate (wild-type enzyme, in presence of 0.1 M KCl); 84 s-1 for acetyl-CoA (mutant enzyme K167A, in presence of 0.1 M KCl); 84 s-1 for oxaloacetate (mutant enzyme K167A, in presence of 0.1 M KCl); 95 s-1 for acetyl-CoA (mutant enzyme Q182A, in presence of 0.1 M KCl); 95 s-1 for oxaloacetate (mutant enzyme Q182A, in presence of 0.1 M KCl); 108 s-1 for acetyl-CoA (mutant enzyme R163L, in presence of 0.1 M KCl); 108 s-1 for oxaloacetate (mutant enzyme R163L, in presence of 0.1 M KCl); 118 s-1 for acetyl-CoA (mutant enzyme T204A, in presence of 0.1 M KCl); 118 s-1 for oxaloacetate (mutant enzyme T204A, in presence of 0.1 M KCl); 121 s-1 for acetyl-CoA (mutant enzyme R109L, in presence of 0.1 M KCl); 121 s-1 for oxaloacetate (mutant enzyme R109L, in presence of 0.1 M KCl); 124 s-1 for acetyl-CoA (mutant enzyme N189A, in presence of 0.1 M KCl); 124 s-1 for oxaloacetate (mutant enzyme N189A, in presence of 0.1 M KCl)
Variants: K167A (extremely weak inhibition by NADH. Does not form hexamers in response to NADH, unlike the wild-type enzyme); R109L (extremely weak inhibition by NADH. Great structural change. Both regions - residue 260-311 and 316-342 - are much less mobile than in wild-type enzyme); R163L (extremely weak inhibition by NADH. Does not form hexamers in response to NADH, unlike the wild-type enzyme)
Subunits: hexamer
Crystal structure: hanging-drop vapour-diffusion method from 2.0-2.2 M ammonium sulfate, 2% PEG 400, and 0.1 M Na-HEPES at pH 6.0. the NADH-bound form of mutant R109L is obtained by soaking a variant crystal in a solution containing 1.22 mM NADH, 2.8 M ammonium sulfate, 2% polyethylene glycol 400 and 0.1 M Na-Hepes at pH 6.0
Names used: type II citrate synthase

Pracharoenwattana, I.; Cornah, J.E.; Smith, S.M. Arabidopsis peroxisomal citrate synthase is required for fatty acid respiration and seed germination (2005), Plant Cell, 17, 2037-2048.
Organisms: Arabidopsis thaliana
Natural substrates and products: acetyl-CoA + oxaloacetate + H2O -> citrate + CoA (the enzyme is required for fatty acid respiration and seed germination, the enzyme is not only a key enzyme of the glyoxylate cycle but also catalyzes an essential step in the respiration of fatty acids)
Localisation: peroxisome
Source tissue: seedling
Names used: CSY; peroxisomal citrate synthase

Mitchell, C.G.; Weitzman, P.D. Molecular size diversity of citrate synthases from Pseudomonas species (1986), J. Gen. Microbiol., 132, 737-742.
Organisms: Brevundimonas diminuta, Brevundimonas diminuta D 1032, Comamonas testosteroni, Comamonas testosteroni D 1047, Delftia acidovorans, Delftia acidovorans D 1870, Pelomonas saccharophila, Pelomonas saccharophila D 1021, Pseudomonas alcaligenes, Pseudomonas alcaligenes D 123, Pseudomonas chlororaphis, Pseudomonas chlororaphis D 302, Pseudomonas fluorescens, Pseudomonas fluorescens D 1086, Pseudomonas putida, Pseudomonas putida NCIB 8296, Pseudomonas stutzeri, Pseudomonas stutzeri D 1022, Stenotrophomonas maltophilia, Stenotrophomonas maltophilia D 144, Pseudomonas aeruginosa
Protein: strains NCIB 8295, 8602, PAC514, PAO 1 [Pseudomonas aeruginosa]
Inhibitors (-): not inhibitory: NADH, AMP [Comamonas testosteroni]; NADH and AMP not inhibitory for small isoenzyme [Pelomonas saccharophila, Pseudomonas aeruginosa, Pseudomonas alcaligenes, Pseudomonas chlororaphis, Pseudomonas fluorescens, Pseudomonas stutzeri]; NADH and AMP not inhibitory for the small isoenzyme [Pseudomonas putida]; NADH and AMP are not inhibitory for isoenzyme small [Stenotrophomonas maltophilia]; NADH (reactivation by AMP) [Brevundimonas diminuta, Delftia acidovorans]; NADH (inhibits large isoenzyme, reactivation by AMP) [Pseudomonas aeruginosa, Pseudomonas fluorescens, Pseudomonas stutzeri]; NADH (inhibits the large form of the isoenzym, reactivation by AMP) [Pseudomonas putida]
Molecular weight: one isoenzyme, large form [Comamonas testosteroni, Delftia acidovorans, Brevundimonas diminuta]; one isoenzyme, small form [Pseudomonas alcaligenes, Pelomonas saccharophila, Pseudomonas chlororaphis, Stenotrophomonas maltophilia]; two isoenzymes, a large and a small form [Pseudomonas fluorescens, Pseudomonas aeruginosa, Pseudomonas putida, Pseudomonas stutzeri]

Kurz, L.C.; Fite, B.; Jean, J.; Park, J.; Erpelding, T.; Callis, P. Photophysics of tryptophan fluorescence: link with the catalytic strategy of the citrate synthase from Thermoplasma acidophilum (2005), Biochemistry, 44, 1394-1413.
Organisms: Thermoplasma acidophilum
Substrates and products: acetyl-CoA + H2O + oxaloacetate <=> citrate + CoA
KM: 0.0005 mM for citrate (mutant H187Q, pH 8.0, 20°C); 0.0005 mM for citrate (mutant W348Y, pH 8.0, 20°C); 0.00067 mM for acetyl-CoA (wild-type, pH 8.0, 20°C); 0.0007 mM for citrate (mutant W245F/W115F/W17F, pH 8.0, 20°C); 0.00085 mM for acetyl-CoA (mutant W348Y, pH 8.0, 20°C); 0.001 mM for citrate (wild-type, pH 8.0, 20°C); 0.003 mM for oxaloacetate (mutant W245F/W115F/W17F, pH 8.0, 20°C); 0.003 mM for oxaloacetate (mutant W348Y, pH 8.0, 20°C); 0.003 mM for oxaloacetate (wild-type, pH 8.0, 20°C); 0.0036 mM for acetyl-CoA (mutant W245F/W115F/W17F, pH 8.0, 20°C); 0.01 mM for acetyl-CoA (mutant H187Q, pH 8.0, 20°C); 0.017 mM for acetyl-CoA (mutant R344K, pH 8.0, 20°C); 0.054 mM for oxaloacetate (mutant H187Q, pH 8.0, 20°C); 0.37 mM for oxaloacetate (mutant R344K, pH 8.0, 20°C)
kcat: 0.03-0.55 s-1 for acetyl-CoA (mutant W348Y, pH 8.0, 20°C); 0.5 s-1 for citrate (mutant H187Q, pH 8.0, 20°C); 6.73 s-1 for acetyl-CoA (mutant W348Y, pH 8.0, 20°C); 7.75 s-1 for citrate (mutant W348Y, pH 8.0, 20°C); 9.8 s-1 for acetyl-CoA (wild-type, pH 8.0, 20°C); 11 s-1 for acetyl-CoA (mutant H187Q, pH 8.0, 20°C); 11.4 s-1 for citrate (wild-type, pH 8.0, 20°C); 12.66 s-1 for citrate (mutant H187Q, pH 8.0, 20°C); 14.5 s-1 for acetyl-CoA (mutant R344K, pH 8.0, 20°C); 15.4 s-1 for acetyl-CoA (mutant W245F/W115F/W17F, pH 8.0, 20°C); 17.3 s-1 for citrate (mutant W245F/W115F/W17F, pH 8.0, 20°C)
Variants: H187Q (analysis of tryptophan fluorescence); R344K (analysis of tryptophan fluorescence); W245F/W115F/W17F (analysis of tryptophan flourescence); W348Y (analysis of tryptophan fluorescence, residue responsible for quenching effect)
pI: 8.6 (mutant W245F/W115F/W17F, isoelectric focusing); 8.8 (isoelectric focusing, wild-type); 8.8 (mutant H187Q, isoelectric focusing); 8.8 (mutant H222Q, isoelectric focusing); 8.8 (mutant W348Y, isoelectric focusing)
Crystal structure: unliganded form and the enzyme in complex with oxaloacetate. Oxaloacetate is most likely the quencher of tryptophan fluorescence with the oxaloacetate carbonyl as the electron acceptor

Francois, J.A.; Starks, C.M.; Sivanuntakorn, S.; Jiang, H.; Ransome, A.E.; Nam, J.W.; Constantine, C.Z.; Kappock, T.J. Structure of a NADH-insensitive hexameric citrate synthase that resists acid inactivation (2006), Biochemistry, 45, 13487-13499.
Organisms: Acetobacter aceti
Protein: aarA (P20901) (hexameric type II citrate synthase)
Crystal structure: in complex with oxaloacetate and inhibitor carboxymethyldethia-coenzyme A. The surface of citrate synthase is decoreated abundantly with basic side chains and this constellation is stable in varied pH environments

De Maeseneire, S.L.; De Mey, M.; Vandedrinck, S.; Vandamme, E.J. Metabolic characterisation of E. coli citrate synthase and phosphoenolpyruvate carboxylase mutants in aerobic cultures (2006), Biotechnol. Lett., 28, 1945-1953.
Organisms: Escherichia coli
Variants: knockout of citrate syntase gltA or phosphoenolpyruvate carboxylase ppc decreases the maximum cell density by 10% and 7%, resp. Over-expression of gltA or ppc increases the maximum cell dry weight by 23% and 91% resp. No acetate excretion is detected at these increased cell densities
Application: synthesis (over-expression of citrate syntase gltA or phosphoenolpyruvate carboxylase ppc increases the maximum cell dry weight by 23% and 91% resp. No acetate excretion is detected at these increased cell densities)

Suksomtip, M.; Liu, P.; Anderson, T.; Tungpradabkul, S.; Wood, D.W.; Nester, E.W. Citrate synthase mutants of Agrobacterium are attenuated in virulence and display reduced vir gene induction (2005), J. Bacteriol., 187, 4844-4852.
Organisms: Agrobacterium tumefaciens, Agrobacterium tumefaciens C58 / ATCC 33970
Application: agriculture (citrate synthase deletion mutant is highly attenuated in virulence. The mutant has lost all its enzymic activity and shows a 10fold reduction in vir gene expression. The mutation results in only a minor reduction in growth rate in a glucose-salts medium, and the reduced growth rate is not responsible for the attenuated virulence) [Agrobacterium tumefaciens]

Li, F.; Hagemeier, C.H.; Seedorf, H.; Gottschalk, G.; Thauer, R.K. Re-citrate synthase from Clostridium kluyveri is phylogenetically related to homocitrate synthase and isopropylmalate synthase rather than to Si-citrate synthase (2007), J. Bacteriol., 189, 4299-4304.
Organisms: Clostridium kluyveri
Metals and ions: no Mn2+, Co2+, or Mg2+ dependency
Inhibitors (-): the activity is not affected by O2, pCMB (0.05 mM), or EDTA (0.05 mM)
Subunits: x * 51100, calculated from sequence
Molecular weight: 51100 Da (x * 51100, calculated from sequence)
Cloning: expression in Escherichia coli
Purification: recombinantz enzyme
Names used: Si-citrate synthase

Grzemski, W.; Akowski, J.P.; Kahn, M.L. Probing the Sinorhizobium meliloti-alfalfa symbiosis using temperature-sensitive and impaired-function citrate synthase mutants (2005), Mol. Plant Microbe Interact., 18, 134-141.
Organisms: Sinorhizobium meliloti
Natural substrates and products: citrate synthase is essential for nodule maintenance in infection of alfalfa
Variants: construction of mutants with reduced enzymic activity by localized random PCR mutagenesis. In symbiosis with alfalfa, alfalfa plants form fully effective nodules when infected with Sinorhizobium meliloti mutants having as low as 7% of citrate synthase activity. Mutants with about 3% of wild-type citrate synthase activity form nodules with lower nitrogenase activity and a mutant with 0.5% of wild-type activity forms Fix-nodules
Application: agriculture (construction of mutants with reduced enzymic activity by localized random PCR mutagenesis. In symbiosis with alfalfa, alfalfa plants form fully effective nodules when infected with Sinorhizobium meliloti mutants having as low as 7% of citrate synthase activity. Mutants with about 3% of wild-type citrate synthase activity form nodules with lower nitrogenase activity and a mutant with 0.5% of wild-type activity forms Fix-nodules)

Graybill, E.R.; Rouhier, M.F.; Kirby, C.E.; Hawes, J.W. Functional comparison of citrate synthase isoforms from S. cerevisiae (2007), Arch. Biochem. Biophys., 465, 26-37.
Organisms: Saccharomyces cerevisiae
Protein: CIT1 (P00890)
Substrates and products: acetyl-CoA + H2O + oxaloacetate -> citrate + CoA; no activity with propionyl-CoA
KM: 0.076 mM for acetyl-CoA (pH 7.5, 37°C)
kcat: 11.2 s-1 for acetyl-CoA (pH 7.5, 37°C)
Cloning: expression in Escherichia coli
Names used: CIT1; CIT1 (CIT1 gene encodes a specific citrate synthase)

Lin, A.P.; Hakala, K.W.; Weintraub, S.T.; McAlister-Henn, L. Suppression of metabolic defects of yeast isocitrate dehydrogenase and aconitase mutants by loss of citrate synthase (2008), Arch. Biochem. Biophys., 474, 205-212.
Organisms: Saccharomyces cerevisiae, Saccharomyces cerevisiae MMY011
Natural substrates and products: yeast mutants lacking mitochondrial NAD+-specific isocitrate dehydrogenase or aconitase share several growth phenotypes as well as patterns of specific protein expression that differ from the parental strain. These shared properties of idhD and aco1D strains are eliminated or moderated by codisruption of the CIT1 gene encoding mitochondrial citrate synthase [Saccharomyces cerevisiae, Saccharomyces cerevisiae MMY011]
Names used: CIT1 [Saccharomyces cerevisiae]

Fields, P.A.; Strothers, C.M.; Mitchell, M.A. Function of muscle-type lactate dehydrogenase and citrate synthase of the Galapagos marine iguana, Amblyrhynchus cristatus, in relation to temperature (2008), Comp. Biochem. Physiol. B Biochem. Mol. Biol., 150, 62-73.
Organisms: Amblyrhynchus cristatus, Iguana iguana
Protein: CS (Q0GNE1) [Amblyrhynchus cristatus]; CS (Q0GNE0) [Iguana iguana]
Substrates and products: acetyl-CoA + H2O + oxaloacetate -> citrate + CoA [Iguana iguana, Amblyrhynchus cristatus]
KM: no difference in the apparent Km-value of oxaloacetate at any temperature, indicating that the substrate affinity of citrate synthase shows no adaption to changes in thermal environment [Iguana iguana, Amblyrhynchus cristatus]
Source tissue: muscle (no difference in the apparent Km-value of oxaloacetate at any temperature, indicating that the substrate affinity of citrate synthase in Amblyrhynchus cristatus shows no adaption to changes in thermal environment) [Iguana iguana, Amblyrhynchus cristatus]

Qiu, Z.; MacRae, T.H. ArHsp22, a developmentally regulated small heat shock protein produced in diapause-destined Artemia embryos, is stress inducible in adults (2008), FEBS J., 275, 3556-3566.
Organisms: Saccharomyces cerevisiae
Natural substrates and products: cells with cit1 deletion show higher tendency toward glutathione depletion and subsequent accumulation of reactive oxygen species than the wild type. GSH deficiency in cit1 null cells is caused by an insufficient supply of glutamate necessary for biosynthesis of GSH rather than the depletion of reducing power required for reduction of GSSG to GSH
Localisation: mitochondrion
Names used: citrate synthase Cit1